# High-throughput cluster 168
Organism: Saccharomyces cerevisiae S288C
Source: YHTP2008, clusters from affinity purification and mass spectrometry

Subunits:
1. RNR2
2. RNR4
3. WTM1

Related known complex: Ribonucleoside-diphosphate reductase complex